Caption: Schematic of the Hedgehog signaling pathway. In the absence of Hedgehog (Hh) ligands (left), Patched (PTCH) inhibits the G protein-coupled receptor, SMO. Protein kinase A (PKA) phosphorylates glioma-associated (Gli) transcription factors, which then undergo proteolytic cleavage from the suppressor of fused (SuFu) to generate the repressor form (Glir). Glir hinders transcription of the Hh genes and turns the pathway off. In the presence of Hh ligands (right), PTCH is bound by the Hh ligand, resulting in the phosphorylation of SMO. Gli transcription factors dissociate from SuFu and generate the activator form (Glia). Glia promotes the transcription of the Hh genes and turns the pathway on. In the presence of a Hh pathway inhibitor such as cyclopamine, SMO will remain inactivated and PKA will phosphorylate Gli transcription factors; thus, this will generate the Glir that inhibits transcription []. (Graphic created with BioRender.com.)
Paper: Veratrum parviflorum: An Underexplored Source for Bioactive Steroidal Alkaloids. Jared T. Seale, et al. Molecules. 2022 Aug;27(16):5349. PMC9412450, F3
Pathway figure: Veratrum parviflorum: An Underexplored Source for Bioactive Steroidal Alkaloids
